FLAVANONES (cpd27033) in ModelSEED biochemistry

formula C15H2O2R10, charge 0, mass 224.0; SMILES *c1c(*)c(*)c(C2Oc3c(*)c(*)c(*)c(*)c3C(=O)C2*)c(*)c1*

Synonyms: 2,3-dihydro-2-phenyl-4H-1-benzopyran-4-one; 2,3-dihydroflavone; 2-phenyl-4-chromanone; flavanone

MetaCyc FLAVANONES

Formed in:
- Chalcones <=> FLAVANONES (rxn19287, EC 5.5.1.6)
- NADP + Flavan-4-ols <=> NADPH + H+ + FLAVANONES (rxn43307)
Consumed in:
- O2 + 2-Oxoglutarate + FLAVANONES <=> CO2 + Succinate + Dihydroflavonols (rxn17065, EC 1.14.11.9)
- FLAVANONES + UDP-GLUCOSE <=> UDP + FLAVANONE-7-O-GLUCOSIDES (rxn17547, EC 2.4.1.185)
- 2 NADPH + 2 O2 + 2 H+ + FLAVANONES <=> 2 H2O + 2 NADP + 3-5-Dihydroxy-Flavanones (rxn23457, EC 1.14.13.88)
- NADPH + O2 + H+ + FLAVANONES <=> H2O + NADP + 3-Hydroxy-Flavanones (rxn24439)
- O2 + 2-Oxoglutarate + FLAVANONES <=> H2O + CO2 + Succinate + Flavones (rxn24554, EC 1.14.11.22)
- UDP-glucose + FLAVANONES <=> UDP + FLAVANONE-7-O-GLUCOSIDES (rxn41850, EC 2.4.1.185)
- O2 + Reduced flavin + FLAVANONES <=> 2 H2O + H+ + Flavin + Flavones (rxn43046)
- 2 O2 + 2 Reduced flavin + FLAVANONES <=> 2 H2O + 2 Flavin + 3-5-Dihydroxy-Flavanones (rxn45008)
- O2 + Reduced flavin + FLAVANONES <=> H2O + Flavin + 2-Hydroxyflavanones (rxn46776)
- O2 + Reduced flavin + FLAVANONES <=> H2O + Flavin + 3-Hydroxy-Flavanones (rxn48000)